Epidemic myalgia
KEGG disease H02413
Also called: Epidemic pleurodynia; Bornholm disease
Category: Viral infectious disease

Epidemic myalgia, also known as epidemic pleurodynia or Bornholm disease, is an infectious disease caused by group B coxsackieviruses in the genus Enterovirus, the family Picornaviridae of +ssRNA viruses. It was first described in 1872 in Bamble, Norway. Group B coxsackieviruses are transmitted via the fecal-oral route.

Pathogens:
- Group B coxsackieviruses

Parent group:
- Enterovirus infection

Classification:
- Human diseases in ICD-11 classification > 01 Certain infectious or parasitic diseases > Certain other viral diseases > 1D83  Epidemic myalgia
- Genome-based classification of infectious diseases > Viral infections > Infections caused by +ssRNA viruses

Cross-references:
- ICD-11: 1D83
- MeSH: D011000

References:
- HOPKINS JH. Bornholm disease. Br Med J 1:1230-2 (1950) doi:10.1136/bmj.1.4664.1230
- Waldman SD. Atlas of Uncommon Pain Syndromes (Third Edition) Elsevier (2014) doi:10.1016/C2011-0-69791-1
- Ivan Y and Kelly BP. Bornholm disease: Case report and a review of the literature. Infect Dis Clin Pract 22:75-77 (2014) doi:10.1097/IPC.0b013e318298b611
